Chemotherapy-induced modulation of the ATF3/TET2/NFKB pathways
Two cycles of chemotherapy modulate itaconic acid levels via ATF3/TET2/NF-κB pathways in ovarian cancer among Han Chinese women. Ying Tang, et al. J Ovarian Res. 2026;19(NA). PMC13147642, F7

Chemotherapy-induced modulation of the ATF3/TET2/NF-κB pathways. A Prior to chemotherapy, ovarian cancer patients displayed a suppression of key metabolites in the TCA cycle, including itaconic acid, citric acid, fumaric acid, cis-aconitic acid, and malic acid, accompanied by reduced activity of ACOD1. This metabolic disruption hindered the conversion of cis-aconitate to itaconic acid. B Following chemotherapy, a progressive recovery of TCA cycle intermediates was observed. Alongside these metabolic changes, key pro-inflammatory signaling molecules, such as ATF3, NF-κB, and IL-6, were significantly downregulated, while epigenetic regulators, including TET2 and IκBζ, were upregulated. C After two cycles of chemotherapy, both metabolic and signaling pathways normalized, reaching levels similar to those observed in healthy participants. Components directly measured in this study (including Pyruvic acid, itaconic acid, citric acid, fumaric acid, cis-aconitic acid, malic acid, ACOD1, ATF3, TET2, NF-κB, IκBζ, and IL-6) were highlighted in solid boxes; molecules inferred from prior literature (such as acetyl-CoA, isocitric acid, α-ketoglutarate, succinic acid, and oxaloacetic acid) and their associated pathways were indicated with dashed boxes. Abbreviations: IRG1, Immune response gene 1; ACOD1, aconitate decarboxylase 1; ATF3, activating transcription factor 3; TET2, ten-eleven translocation 2; NF-κb, nuclear factor-kappaB; Iκbζ, inhibitor of nuclear factor kappa B zeta; IL-6, interleukin 6
